Reaction: ATP + D-Arabinose <-> ADP + D-Arabinose 5-phosphate (SABIO-RK)

Homo sapiens: ribokinase (EC 2.7.1.15), RBKS (Q9H477). Source: Identification and characterization of human ribokinase and comparison of its properties with E. coli ribokinase and human adenosine kinase (PMID 17585908).
  ATP + D-Arabinose => D-Arabinose 5-phosphate + ADP; tissue HT1080 cell; cofactor Phosphate, Mg2+; kcat/Km(D-Arabinose) 1770 M^-1 s^-1, concentration(Mg2+) 0.002 M, concentration(ATP) 0.005 M, concentration(Phosphate) 0.01 M
Saccharomyces cerevisiae: hexokinase (EC 2.7.1.1), HXK2 (P04807). Source: Substrate synergism and the kinetic mechanism of yeast hexokinase (PMID 7041974).
  ATP + D-Arabinose => ADP + D-Arabinose 5-phosphate; cofactor Mg2+; rate law Random Bi Bi; pH 8, 25 °C; Km(ATP) 0.0023 ± 0.0004 M, Km(D-Arabinose) 0.475 M, Vmax/Km(ATP) 0.0057, specific enz. activity 2.217e-06 to 5.55e-06 katal l^-1, Vmax 0.21
  D-Arabinose 5-phosphate + ADP => ATP + D-Arabinose; cofactor Mg2+; rate law Random Bi Bi; pH 7.5, 25 °C; Vmax 0.05, Km(D-Arabinose 5-phosphate) 0.0046 ± 0.0006 M, specific enz. activity 2.217e-06 to 5.55e-06 katal l^-1